Protein: tad3
Species: Schizosaccharomyces pombe
Database: Gene Ontology annotations (PomBase)
Regulator gene: SPAP27G11.04c, tRNA-specific adenosine deaminase subunit Tad3

Targets (1):
- tad2 (SPBC16D10.10), tRNA specific adenosine-34 deaminase subunit Tad2: target of enzyme regulator activity, direct assay, during or as part of tRNA wobble adenosine to inosine editing, PMID 17875641
